Reaction: H2O + Amoxicillin <-> Substituted beta-amino acid (SABIO-RK)

Bacteroides fragilis: beta-lactamase (EC 3.5.2.6), ccrA (P25910). Source: Biochemical characterization of the metallo-beta-lactamase CcrA from Bacteroides fragilis TAL3636 (PMID 1510410).
  Amoxicillin + H2O => Substituted beta-amino acid; rate law Michaelis-Menten; recombinant; pH 7.2, 25 °C; kcat 140 s^-1, Km(Amoxicillin) 8.1e-05 M
Enterobacter cloacae: beta-lactamase (EC 3.5.2.6), nmcA (P52663). Source: A kinetic study of NMC-A beta-lactamase, an Ambler class A carbapenemase also hydrolyzing cephamycins (PMID 8807798).
  H2O + Amoxicillin => Substituted beta-amino acid; recombinant; pH 7, 37 °C; kcat 816 s^-1, kcat/Km(Amoxicillin) 9.06 M^-1 s^-1, Km(Amoxicillin) 9e-05 M
Escherichia coli: beta-lactamase (EC 3.5.2.6).
  H2O + Amoxicillin => Substituted beta-amino acid; recombinant; kcat/Km(Amoxicillin) 4e+06 M^-1 s^-1, kcat 66 ± 3 s^-1, Km(Amoxicillin) 1.5e-05 ± 1e-06 M
  Amoxicillin + H2O => Substituted beta-amino acid; recombinant; kcat/Km(Amoxicillin) 4e+06 M^-1 s^-1, Km(Amoxicillin) 8e-06 ± 1e-06 M, kcat 31 ± 2 s^-1
  H2O + Amoxicillin => Substituted beta-amino acid; recombinant; Km(Amoxicillin) 2.3e-05 ± 3e-06 M, kcat 111 ± 8 s^-1, kcat/Km(Amoxicillin) 5e+06 M^-1 s^-1
  Amoxicillin + H2O => Substituted beta-amino acid; recombinant; Km(Amoxicillin) 1.5e-05 ± 2e-06 M, kcat 1125 ± 150 s^-1, kcat/Km(Amoxicillin) 7.7e+07 M^-1 s^-1
  H2O + Amoxicillin => Substituted beta-amino acid; pH 7, 37 °C; Km(Amoxicillin) 2e-05 ± 3e-06 M, kcat 1200 ± 120 s^-1, kcat/Km(Amoxicillin) 6e+07 M^-1 s^-1
  H2O + Amoxicillin => Substituted beta-amino acid; pH 7, 37 °C; Km(Amoxicillin) 5e-06 ± 2.5e-06 M, kcat/Km(Amoxicillin) 6.2e+06 M^-1 s^-1, kcat 31 ± 6.2 s^-1
  Amoxicillin + H2O => Substituted beta-amino acid; recombinant; kcat 68 ± 5 s^-1, Km(Amoxicillin) 2.12e-05 ± 1e-06 M, kcat/Km(Amoxicillin) 3.2e+06 M^-1 s^-1
  Amoxicillin + H2O => Substituted beta-amino acid; recombinant; Km(Amoxicillin) 7.5e-06 ± 1e-06 M, kcat 60 ± 5 s^-1, kcat/Km(Amoxicillin) 8e+06 M^-1 s^-1
Escherichia coli: beta-lactamase (EC 3.5.2.6). Source: CMT-type beta-lactamase TEM-125, an emerging problem for extended-spectrum beta-lactamase detection (PMID 16801418).
  H2O + Amoxicillin => Substituted beta-amino acid; recombinant; kcat/Km(Amoxicillin) 7.7e+07 M^-1 s^-1, kcat 1125 ± 150 s^-1, Km(Amoxicillin) 1.5e-05 ± 2e-06 M
  Amoxicillin + H2O => Substituted beta-amino acid; recombinant; kcat/Km(Amoxicillin) 7.5e+06 M^-1 s^-1, Km(Amoxicillin) 0.000334 ± 3.5e-05 M, kcat 2500 ± 200 s^-1
Klebsiella oxytoca: beta-lactamase (EC 3.5.2.6).
  Amoxicillin + H2O => Substituted beta-amino acid; pH 7, 37 °C; Km(Amoxicillin) 0.00052 ± 0.000156 M, kcat 110 ± 11 s^-1, kcat/Km(Amoxicillin) 2e+05 M^-1 s^-1
Moraxella catarrhalis: beta-lactamase (EC 3.5.2.6), bla (Q49095). Source: Characterization of cell-bound papain-soluble beta-lactamases in BRO-1 and BRO-2 producing strains of Moraxella (Branhamella) catarrhalis and Moraxella nonliquefaciens (PMID 1396750).
  Amoxicillin + H2O => Substituted beta-amino acid; rate law Michaelis-Menten; pH 7, 30 °C; kcat 35 s^-1
Moraxella catarrhalis: beta-lactamase (EC 3.5.2.6), bla (Q59514). Source: Characterization of cell-bound papain-soluble beta-lactamases in BRO-1 and BRO-2 producing strains of Moraxella (Branhamella) catarrhalis and Moraxella nonliquefaciens (PMID 1396750).
  H2O + Amoxicillin => Substituted beta-amino acid; rate law Michaelis-Menten; pH 7, 30 °C; kcat 36 s^-1
Mycobacterium tuberculosis: beta-lactamase (EC 3.5.2.6), blaC (A5U493). Source: Recombinant expression and characterization of the major beta-lactamase of Mycobacterium tuberculosis (PMID 9624479).
  Amoxicillin + H2O => Substituted beta-amino acid; rate law Michaelis-Menten; recombinant; pH 6, 37 °C; concentration(Amoxicillin) 7e-05 to 0.001 M, Vmax 6.833e-05 mol s^-1 g^-1, kcat 2 s^-1, Km(Amoxicillin) 9.4e-05 M
  H2O + Amoxicillin => Substituted beta-amino acid; rate law Michaelis-Menten; pH 6, 37 °C; Vmax 8.333e-07 mol s^-1 g^-1, Km(Amoxicillin) 9.5e-05 M, concentration(Amoxicillin) 7e-05 to 0.001 M
Mycobacterium tuberculosis: beta-lactamase (EC 3.5.2.6), blaC (P9WKD3). Source: Irreversible inhibition of the Mycobacterium tuberculosis beta-lactamase by clavulanate (PMID 17915954).
  H2O + Amoxicillin => Substituted beta-amino acid; rate law Michaelis-Menten; recombinant; concentration(unknown compound) 1.7e-09 to 3e-07 M, Km(Amoxicillin) 2.2e-05 ± 1e-06 M, kcat/Km(Amoxicillin) 2.5e+05 ± 1.667e+04 M^-1 s^-1, kcat 5.667 ± 0.3333 s^-1
Nocardia asteroides: beta-lactamase (EC 3.5.2.6), bla (Q9EZQ7). Source: Molecular and biochemical analysis of AST-1, a class A beta-lactamase from Nocardia asteroides sensu stricto (PMID 11181374).
  H2O + Amoxicillin => Substituted beta-amino acid; recombinant; pH 7, 37 °C; Km(Amoxicillin) 5e-05 ± 4e-06 M
Nocardia farcinica: beta-lactamase (EC 3.5.2.6), bla (Q5YXD6). Source: Biochemical-genetic analysis and distribution of FAR-1, a class A beta-lactamase from Nocardia farcinica (PMID 10390216).
  Amoxicillin + H2O => Substituted beta-amino acid; recombinant; pH 7, 30 °C; kcat 190 s^-1, Km(Amoxicillin) 5e-05 M, kcat/Km(Amoxicillin) 3.8e-06 M s^-1
Proteus mirabilis: beta-lactamase (EC 3.5.2.6).
  H2O + Amoxicillin => Substituted beta-amino acid; pH 7, 37 °C; kcat 50 ± 10 s^-1, Km(Amoxicillin) 2.8e-05 ± 4.2e-06 M, kcat/Km(Amoxicillin) 1.79e+06 M^-1 s^-1
Providencia stuartii: beta-lactamase (EC 3.5.2.6), bla TEM-60 (O68473). Source: Ceftazidime and aztreonam resistance in Providencia stuartii: characterization of a natural TEM-derived extended-spectrum beta-lactamase, TEM-60 (PMID 9624494).
  H2O + Amoxicillin => Substituted beta-amino acid; rate law Michaelis-Menten; recombinant; Km(Amoxicillin) 1.1e-05 M, kcat/Km(Amoxicillin) 1.2e+07 M^-1 s^-1, kcat 14 s^-1
Pseudomonas aeruginosa: beta-lactamase (EC 3.5.2.6), bla(BEL1) (Q3SAW3). Source: BEL-1, a novel clavulanic acid-inhibited extended-spectrum beta-lactamase, and the class 1 integron In120 in Pseudomonas aeruginosa (PMID 16127048).
  H2O + Amoxicillin => Substituted beta-amino acid; recombinant; pH 7, 30 °C; Km(Amoxicillin) 3e-05 M, kcat/Km(Amoxicillin) 3.3e+05 M^-1 s^-1, kcat 10 s^-1
Shewanella frigidimarina: beta-lactamase (EC 3.5.2.6), bla (Q53BU0). Source: Genetic and biochemical characterization of the chromosome-encoded class B beta-lactamases from Shewanella livingstonensis (SLB-1) and Shewanella frigidimarina (SFB-1) (PMID 15772146).
  Amoxicillin + H2O => Substituted beta-amino acid; rate law Michaelis-Menten; recombinant; pH 7, 30 °C; Km(Amoxicillin) 0.0026 M
  Amoxicillin + H2O => Substituted beta-amino acid; inhibited by Ethylenediaminetetraacetic acid
  H2O + Amoxicillin => Substituted beta-amino acid; inhibited by L-2,3-Dihydrodipicolinate
Shewanella livingstonensis: beta-lactamase (EC 3.5.2.6), bla (Q53BU1). Source: Genetic and biochemical characterization of the chromosome-encoded class B beta-lactamases from Shewanella livingstonensis (SLB-1) and Shewanella frigidimarina (SFB-1) (PMID 15772146).
  Amoxicillin + H2O => Substituted beta-amino acid; rate law Michaelis-Menten; recombinant; pH 7, 30 °C; Km(Amoxicillin) 0.00019 M
  H2O + Amoxicillin => Substituted beta-amino acid; inhibited by Ethylenediaminetetraacetic acid
  H2O + Amoxicillin => Substituted beta-amino acid; inhibited by L-2,3-Dihydrodipicolinate